# inositol-pentakisphosphate 2-kinase
KEGG ortholog K19786
Symbol: IPK1
EC: 2.7.1.158

Reactions catalysed
* Phytic acid + ADP <=> 1D-myo-Inositol 1,3,4,5,6-pentakisphosphate + ATP (R05202)

Pathways
* Inositol phosphate metabolism (map00562)
* Metabolic pathways (map01100)
* Phosphatidylinositol signaling system (map04070)

Functional classification
* Enzymes > 2. Transferases > 2.7  Transferring phosphorus-containing groups > 2.7.1  Phosphotransferases with an alcohol group as acceptor > 2.7.1.158  inositol-pentakisphosphate 2-kinase

Genes in model organisms
* Saccharomyces cerevisiae (budding yeast): IPK1
* Schizosaccharomyces pombe (fission yeast): ipk1

Cross-references
* GO: 0035299

References
* Ives EB et al. Biochemical and functional characterization of inositol 1,3,4,5, 6-pentakisphosphate 2-kinases. J Biol Chem 275:36575-83 (2000) doi:10.1074/jbc.M007586200
